Data on one enzyme class from the literature (BRENDA) (part 12 of 18)
Reaction: selective cleavage of Arg-/-Thr and then Arg-/-Ile bonds in prothrombin to form thrombin

Ki (continued):
- 0.00000285 mM for N-[(1R,2S,5S)-2-[[(5-chloroindol-2-yl)carbonyl]amino]-5-(dimethylcarbamoyl)cyclohexyl]-5-methyl-4,5,6,7-tetrahydrothiazolo[5,4-c]pyridine-2-carboxamide hydrochloride (pH 7.4); Homo sapiens [Nagata 2009]
- 0.0000029 mM for 1-(4-methoxyphenyl)-5-methyl-6-[2'-(pyrrolidin-1-ylmethyl)biphenyl-4-yl]-3-(2H-tetrazol-2-ylmethyl)-1,6-dihydro-7H-pyrazolo[4,3-d]pyrimidin-7-one; Homo sapiens [Fevig 2006]
- 0.000003 mM for (E)-2-(5-chlorothiophen-2-yl)-N-[(3S)-2-oxo-1-[4-[(2R)-pyrrolidin-2-yl]phenyl]pyrrolidin-3-yl]ethenesulfonamide (pH and temperature not specified in the publication); Homo sapiens [Young 2011]
- 0.000003 mM for 1-[[5-(5-chlorothiophen-2-yl)-1,2-oxazol-3-yl]methyl]-N-[1-(propan-2-yl)piperidin-4-yl]-1H-indole-2-carboxamide (pH and temperature not specified in the publication); Homo sapiens [Pinto 2010]
- 0.000003 mM for 4-[(6-bromobenzo[b]thien-2-yl)sulfonyl]-1-(1H-pyrrolo[3,2-c]pyridin-2-ylmethyl)-piperazin-2-one; Homo sapiens [Choi-Sledeski 2003]
- 0.000003 mM for 4-[(6-chlorobenzo[b]thien-2-yl)sulfonyl]-1-[(1-methyl-1H-pyrrolo[3,2-c]pyridin-2-yl)methyl]-piperazin-2-one; Rattus norvegicus [Choi-Sledeski 2003]
- 0.000003 mM for 4-[(6-chlorobenzo[b]thien-2-yl)sulfonyl]-1-[[1-(2-hydroxyethyl)-1H-pyrrolo[3,2-c]pyridin-2-yl]methyl]-piperazin-2-one; Rattus norvegicus [Choi-Sledeski 2003]
- 0.000003 mM for 5-chloro-N-[(3S)-1-(2-[[2-fluoro-4-(2-oxopyridin-1(2H)-yl)phenyl]amino]-2-oxoethyl)-4-methoxypyrrolidin-3-yl]thiophene-2-carboxamide (pH and temperature not specified in the publication); Homo sapiens [Pinto 2010]
- 0.000003 mM for 6-chloro-N-[(3S)-1-(7-fluoro-1,2,3,4-tetrahydroisoquinolin-6-yl)-2-oxopyrrolidin-3-yl]naphthalene-2-sulfonamide (pH and temperature not specified in the publication); Homo sapiens [Watson 2011]
- 0.000003 mM for 6-chloro-N-[(3S)-1-[1-(dimethylamino)-2,3-dihydro-1H-inden-5-yl]-2-oxopyrrolidin-3-yl]naphthalene-2-sulfonamide (pH and temperature not specified in the publication); Homo sapiens [Young 2011]
- 0.000003 mM for 8-amino-N-[(1R)-2-[4-[4-fluoro-2-(methylsulfonyl)phenyl]piperazin-1-yl]-2-oxo-1-phenylethyl]naphthalene-2-carboxamide (pH and temperature not specified in the publication); Homo sapiens [Pinto 2010]
- 0.000003 mM for methyl 3'-fluoro-4'-[3-(iminomethyl)-1-(4-methoxyphenyl)-5,7-dioxo-1,4,5,7-tetrahydro-6H-pyrazolo[4,3-d]pyrimidin-6-yl]biphenyl-2-sulfinate; Homo sapiens [Fevig 2006]
- 0.000003 mM for N-(5-chloropyridin-2-yl)-2-[[4-(N,N-dimethylcarbamimidoyl)benzoyl]amino]benzamide (pH and temperature not specified in the publication); Homo sapiens [Pinto 2010]
- 0.000003 mM for RPR208944; Homo sapiens [Maignan 2000]
- 0.0000034 mM for methyl 3-[3-[amino(imino)methyl]phenyl]-5-[4-[amino(imino)methyl]phenyl]pentanoate (pH 8.0, 25°C); Bos taurus [Sperl 2000]
- 0.0000036 mM for ethyl 6-[3-fluoro-2'-(pyrrolidin-1-ylmethyl)biphenyl-4-yl]-1-(4-methoxyphenyl)-7-oxo-6,7-dihydro-1H-pyrazolo[4,3-d]pyrimidine-3-carboxylate; Homo sapiens [Fevig 2006]
- 0.0000036 mM for methyl 3'-fluoro-4'-([[1-(4-methoxyphenyl)-3-(trifluoromethyl)-1H-pyrazol-5-yl]carbonyl]amino)biphenyl-2-sulfinate; Homo sapiens [Fevig 2006]
- 0.0000038 mM for ethyl 1-(4-methoxyphenyl)-7-oxo-6-[2'-(pyrrolidin-1-ylmethyl)biphenyl-4-yl]-6,7-dihydro-1H-pyrazolo[4,3-d]pyrimidine-3-carboxylate; Homo sapiens [Fevig 2006]
- 0.000004 mM for (E)-2-(5-chlorothien-2-yl)-N-[(3S)-1-[(1S)-1-methyl-2-(morpholin-4-yl)-2-oxoethyl]-2-oxopyrrolidin-3-yl]ethenesulfonamide (factor Xa, pH 7.5, 22°C); Homo sapiens [Abboud 2008]
- 0.000004 mM for (E)-2-(5-chlorothiophen-2-yl)-N-[(3S)-1-[(2S)-1-(morpholin-4-yl)-1-oxopropan-2-yl]-2-oxopyrrolidin-3-yl]ethenesulfonamide (pH and temperature not specified in the publication); Homo sapiens [Young 2011]
- 0.000004 mM for (E)-2-(5-chlorothiophen-2-yl)-N-[(3S)-1-[1-(dimethylamino)-2,3-dihydro-1H-inden-5-yl]-2-oxopyrrolidin-3-yl]ethenesulfonamide (pH and temperature not specified in the publication); Homo sapiens [Young 2011]
- 0.000004 mM for (E)-2-(5-chlorothiophen-2-yl)-N-[(3S)-1-[1-(methylamino)-2,3-dihydro-1H-inden-5-yl]-2-oxopyrrolidin-3-yl]ethenesulfonamide (pH and temperature not specified in the publication); Homo sapiens [Young 2011]
- 0.000004 mM for (E)-2-(5-chlorothiophen-2-yl)-N-[1-[(2S)-1-(morpholin-4-yl)-1-oxopropan-2-yl]-2-oxopyrrolidin-3-yl]ethenesulfonamide (pH and temperature not specified in the publication); Homo sapiens [Pinto 2010]
- 0.000004 mM for 3-([4-[(6-chloro-1-benzothiophen-2-yl)sulfonyl]-2-oxopiperazin-1-yl]methyl)benzenecarboximidamide (pH and temperature not specified in the publication); Homo sapiens [Pinto 2010]
- 0.000004 mM for 3-amino-4-chloro-N-[(1R)-2-(1'-methyl-4,4'-bipiperidin-1-yl)-2-oxo-1-phenylethyl]benzamide (pH and temperature not specified in the publication); Homo sapiens [Pinto 2010]
- 0.000004 mM for 4-[(6-chloro-1-benzothiophen-2-yl)sulfonyl]-1-(1H-pyrrolo[3,2-c]pyridin-2-ylmethyl)piperazin-2-one (pH and temperature not specified in the publication); Homo sapiens [Pinto 2010]
- 0.000004 mM for 4-[(6-chlorobenzo[b]thien-2-yl)sulfonyl]-1-(1H-pyrrolo[3,2-c]pyridin-2-ylmethyl)-piperazin-2-one; Homo sapiens, Rattus norvegicus [Choi-Sledeski 2003]
- 0.000004 mM for 4-[(6-chlorothieno[2,3-b]pyridin-2-yl)sulfonyl]-1-(1H-pyrrolo[3,2-c]pyridin-2-ylmethyl)-piperazin-2-one; Homo sapiens [Choi-Sledeski 2003]
- 0.000004 mM for 6-chloro-N-[(3S)-2-oxo-1-[4-[(2S)-pyrrolidin-2-yl]phenyl]pyrrolidin-3-yl]naphthalene-2-sulfonamide (pH and temperature not specified in the publication); Homo sapiens [Young 2011]
- 0.000004 mM for N-[(1R)-2-(1'-methyl-4,4'-bipiperidin-1-yl)-2-oxo-1-phenylethyl]-1H-indole-6-carboxamide (pH and temperature not specified in the publication); Homo sapiens [Pinto 2010]
- 0.0000044 mM for 1-(3-amino-1,2-benzoxazol-5-yl)-6-(4-[2-[(dimethylamino)methyl]pyridin-3-yl]-2-fluorophenyl)-7-fluoro-1H-indazole-3-carboxamide (pH and temperature not specified in the publication); Homo sapiens [Pinto 2010]
- 0.000005 mM for (E)-2-(5-chlorothiophen-2-yl)-N-[(3S)-2-oxo-1-[4-(pyrrolidin-2-yl)phenyl]pyrrolidin-3-yl]ethenesulfonamide (pH and temperature not specified in the publication); Homo sapiens [Young 2011]
- 0.000005 mM for 6-chloro-N-[(3S)-1-[1-(methylamino)-2,3-dihydro-1H-inden-5-yl]-2-oxopyrrolidin-3-yl]naphthalene-2-sulfonamide (pH and temperature not specified in the publication); Homo sapiens [Young 2011]
- 0.000005 mM for [[4-(2-[[(5-carbamimidoyl-2-hydroxyphenyl)sulfonyl]amino]ethyl)-2'-(methylsulfonyl)biphenyl-3-yl]oxy]acetic acid (pH and temperature not specified in the publication); Homo sapiens [Pinto 2010]
- 0.000005 mM for N-[(3S)-1-(1-amino-2,3-dihydro-1H-inden-5-yl)-2-oxopyrrolidin-3-yl]-6-chloronaphthalene-2-sulfonamide (pH and temperature not specified in the publication); Homo sapiens [Young 2011]
- 0.0000053 mM for methyl 4'-(3-[[(5-chlorothiophen-2-yl)sulfonyl]methyl]-2-oxopiperidin-1-yl)-3'-fluorobiphenyl-2-sulfinate; Homo sapiens [Smallheer 2008]
- 0.0000055 mM for (E)-2-(5-chlorothiophen-2-yl)-N-[[(3R)-1-[[1-(pyridin-4-yl)piperidin-4-yl]carbonyl]pyrrolidin-3-yl]methyl]ethenesulfonamide (pH and temperature not specified in the publication); Homo sapiens [Pinto 2010]
- 0.000006 mM for (E)-2-(5-chlorothiophen-2-yl)-N-[(3S)-2-oxo-1-[4-[(2S)-pyrrolidin-2-yl]phenyl]pyrrolidin-3-yl]ethenesulfonamide (pH and temperature not specified in the publication); Homo sapiens [Young 2011]
- 0.000006 mM for 6-chloro-N-[(3S)-1-[4-(1-methylpyrrolidin-2-yl)phenyl]-2-oxopyrrolidin-3-yl]naphthalene-2-sulfonamide (pH and temperature not specified in the publication); Homo sapiens [Young 2011]
- 0.000006 mM for 6-chloro-N-[1-[(2S)-1-(morpholin-4-yl)-1-oxopropan-2-yl]-2-oxopyrrolidin-3-yl]naphthalene-2-sulfonamide (pH and temperature not specified in the publication); Homo sapiens [Pinto 2010]
- 0.000006 mM for 7-([7-[(1-ethanimidoylpiperidin-4-yl)oxy]-3-oxo-2,3-dihydro-4H-1,4-benzoxazin-4-yl]methyl)naphthalene-2-carboximidamide (pH and temperature not specified in the publication); Homo sapiens [Pinto 2010]
- 0.000006 mM for N-[(3S)-1-[(1,6-diaminoisoquinolin-7-yl)methyl]-2-oxopyrrolidin-3-yl]thieno[3,2-b]pyridine-2-sulfonamide (pH and temperature not specified in the publication); Homo sapiens [Pinto 2010]
- 0.0000063 mM for methyl [3-(3-carbamimidoylphenyl)-4-[(2'-sulfamoylbiphenyl-4-yl)carbamoyl]-4,5-dihydro-1,2-oxazol-5-yl]acetate (pH and temperature not specified in the publication); Homo sapiens [Pinto 2010]
- 0.0000065 mM for 2-cyano-1-(2-methyl-1-benzofuran-5-yl)-3-[2-oxo-1-[2-oxo-2-(pyrrolidin-1-yl)ethyl]azepan-3-yl]guanidine (pH and temperature not specified in the publication); Homo sapiens [Pinto 2010]
- 0.000007 mM for 4-[[(3S)-3-[[(7-methoxynaphthalen-2-yl)sulfonyl](methyl)amino]-2-oxopyrrolidin-1-yl]methyl]thiophene-2-carboximidamide (pH and temperature not specified in the publication); Homo sapiens [Pinto 2010]
- 0.000007 mM for N-(5-chloropyridin-2-yl)-N'-[(1S,2R,4S)-4-(N,N-dimethylcarbamoyl)-2-(5-methyl-4,5,6,7-tetrahydrothiazolo[5,4-c]pyridine-2-carboxamido)-cyclohexyl]ethanediamine 4-toluenesulfonate monohydrate (pH 7.4, 30°C); Rattus norvegicus [Furugohri 2008]
- 0.00000734 mM for AduNAP4; Homo sapiens [Gan 2009]
- 0.000008 mM for (E)-2-(5-chlorothiophen-2-yl)-N-[(3S)-2-oxo-1-(1,2,3,4-tetrahydroisoquinolin-7-yl)pyrrolidin-3-yl]ethenesulfonamide (pH and temperature not specified in the publication); Homo sapiens [Watson 2011]
- 0.000008 mM for 1H-pyrrolo[3,2-c]pyridine-1-acetamide, 2-[[4-[(6-chlorobenzo[b]thien-2-yl)sulfonyl]-2-oxo-1-piperazinyl]methyl]-; Rattus norvegicus [Choi-Sledeski 2003]
- 0.0000081 mM for 3-methyl-1-[3-(5-oxo-4,5-dihydro-1H-1,2,4-triazol-3-yl)phenyl]-6-[2'-(pyrrolidin-1-ylmethyl)biphenyl-4-yl]-1,4,5,6-tetrahydro-7H-pyrazolo[3,4-c]pyridin-7-one; Homo sapiens [Quan 2010]
- 0.0000084 mM for methyl 4'-([[4-amino-3-(iminomethyl)-1-(4-methoxyphenyl)-1H-pyrazol-5-yl]carbonyl]amino)-3'-fluorobiphenyl-2-sulfinate; Homo sapiens [Fevig 2006]
- 0.000009 mM for 6-chloro-N-[(3S)-1-[(1S)-1-(dimethylamino)-2,3-dihydro-1H-inden-5-yl]-2-oxopyrrolidin-3-yl]naphthalene-2-sulfonamide (pH and temperature not specified in the publication); Homo sapiens [Young 2011]
- 0.0000097 mM for (E)-2-(5-chlorothien-2-yl)-N-[(3S)-1-[(1S)-1-methyl-2-(morpholin-4-yl)-2-oxoethyl]-2-oxopyrrolidin-3-yl]ethenesulfonamide (factor Xa assembled in prothrombinase complex, pH 7.5, 22°C); Homo sapiens [Abboud 2008]
- 0.00001 mM for 6-chloro-N-[(3S)-2-oxo-1-(1,2,3,4-tetrahydroisoquinolin-7-yl)pyrrolidin-3-yl]naphthalene-2-sulfonamide (pH and temperature not specified in the publication); Homo sapiens [Watson 2011]
- 0.00001 mM for 6-chloro-N-[1-[2-fluoro-4-(2-oxopiperidin-1-yl)phenyl]-2-oxopiperidin-3-yl]naphthalene-2-sulfonamide; Homo sapiens [Smallheer 2008]
- 0.000011 mM for 1-[3-[amino(imino)methyl]phenyl]-N-[2'-(aminosulfonyl)[1,1'-biphenyl]-4-yl]-3-methyl-1H-pyrazole-5-carboxamide; Homo sapiens [Pinto 2001]
- 0.000011 mM for 3-chloro-N-[2-[(4-fluorophenyl)carbamoyl]-4-methylphenyl]-1-benzothiophene-2-carboxamide (pH and temperature not specified in the publication); Homo sapiens [Pinto 2010]
- 0.0000113 mM for N-[(1R,2R)-2-[[(5-chloro-1H-indol-2-yl)carbonyl]amino]cycloheptyl]-5-methyl-4,5,6,7-tetrahydro[1,3]thiazolo[5,4-c]pyridine-2-carboxamide; Homo sapiens [Nagata 2007]
- 0.0000115 mM for 2-[[4-(dimethylamino)benzoyl]amino]-N-(5-methoxypyridin-2-yl)-5-[(methylsulfonyl)amino]benzamide (pH and temperature not specified in the publication); Homo sapiens [Pinto 2010]
- 0.0000129 mM for 3-(1-[5-[(2R,6S)-2,6-dimethyltetrahydro-1(2H)-pyridinyl]pentyl]-2-oxo-1,2,3,4-tetrahydro-3-quinolinyl)benzenecarboximidamide; Homo sapiens [Willardsen 2004]
- 0.000013 mM for N-[(1R,2R)-2-[[(5-chloro-1H-indol-2-yl)carbonyl]amino]cyclohexyl]-5-methyl-4,5,6,7-tetrahydro[1,3]thiazolo[5,4-c]pyridine-2-carboxamide; Homo sapiens [Nagata 2007]
- 0.000014 mM for 2-(5-nitro-2-hydroxybiphenyl-3-yl)-1H-indole-5-carboxamidine (pH 7.4, 22°C); Homo sapiens [Verner 2001]
- 0.000014 mM for BuXI; Homo sapiens [Oliva 2003]
- 0.000015 mM for (E)-2-(5-chlorothiophen-2-yl)-N-[(3S)-1-[4-(1-methylpyrrolidin-2-yl)phenyl]-2-oxopyrrolidin-3-yl]ethenesulfonamide (pH and temperature not specified in the publication); Homo sapiens [Young 2011]
- 0.000015 mM for 3-chloro-N-[(3S)-2-oxo-1-(1,2,3,4-tetrahydroisoquinolin-7-yl)pyrrolidin-3-yl]-1H-indole-6-sulfonamide (pH and temperature not specified in the publication); Homo sapiens [Watson 2011]
- 0.000015 mM for 3-chloro-N-[2-[[(4-fluorophenyl)amino]carbonyl]-4-methylphenyl]benzo[b]thiophene-2-carboxamide (pH 7.5, 22°C, factor Xa); Homo sapiens [Liang 2003]
- 0.000015 mM for BIBM1015 (pH 8.0, 37°C); Homo sapiens [Nar 2001]
- 0.000016 mM for 3-chloro-N-[2-[[(4-fluorophenyl)amino]carbonyl]-4-methylphenyl]benzo[b]thiophene-2-carboxamide (pH 7.5, 22°C, Gla-domainless factor Xa); Homo sapiens [Liang 2003]
- 0.000016 mM for 6-chloro-N-[1-(2-fluoro-4-piperidin-1-ylphenyl)-2-oxopiperidin-3-yl]naphthalene-2-sulfonamide; Homo sapiens [Smallheer 2008]
- 0.000016 mM for N-[(1R)-2-(4-benzoylpiperidin-1-yl)-2-oxo-1-phenylethyl]-3-carbamimidoylbenzamide (pH and temperature not specified in the publication); Homo sapiens [Pinto 2010]
- 0.000018 mM for 1H-pyrrolo[3,2-c]pyridine-1-acetic acid, 2-[[4-[(6-chlorobenzo[b]thien-2-yl)sulfonyl]-2-oxo-1-piperazinyl]methyl]-, methyl ester; Rattus norvegicus [Choi-Sledeski 2003]
- 0.000018 mM for methyl 4'-(3-[[(7-chloronaphthalen-2-yl)sulfonyl]methyl]-2-oxopiperidin-1-yl)-3'-fluorobiphenyl-2-sulfinate; Homo sapiens [Smallheer 2008]
- 0.000018 mM for N-methyl-N-[(3S)-2-oxo-1-(1H-pyrrolo[2,3-c]pyridin-2-ylmethyl)pyrrolidin-3-yl]thieno[3,2-b]pyridine-2-sulfonamide (pH and temperature not specified in the publication); Homo sapiens [Pinto 2010]
- 0.000018 mM for RPR132747; Homo sapiens [Maignan 2000]
- 0.0000189 mM for 3-(1-[5-[(2R,6S)-2,6-dimethyltetrahydro-1(2H)-pyridinyl]pentyl]-2-oxo-1,2,3,4-tetrahydro-3-quinolinyl)-4-hydroxybenzenecarboximidamide; Homo sapiens [Willardsen 2004]
- 0.000019 mM for 3-amino-2,3-dihydro-1,3-benzoxazol-5-yl [1-[3-fluoro-2'-(methoxysulfinyl)biphenyl-4-yl]-2-oxopiperidin-3-yl]methanesulfonate; Homo sapiens [Smallheer 2008]
- 0.000019 mM for 4-[[(2-carbamimidoyl-1,2,3,4-tetrahydroisoquinolin-7-yl)oxy]methyl]-1-(pyridin-4-yl)piperidine-4-carboxylic acid (pH and temperature not specified in the publication); Homo sapiens [Pinto 2010]
- 0.000019 mM for 4-{[(2-carbamimidoyl-1,2,3,4-tetrahydroisoquinolin-7-yl)oxy]methyl}-1-(pyridin-4-yl)piperidine-4-carboxylic acid methanesulfonate; Homo sapiens [Hayashi 2001]
- 0.000019 mM for methyl 3'-fluoro-4'-[3-[(1H-indazol-6-ylsulfamoyl)methyl]-2-oxopiperidin-1-yl]biphenyl-2-sulfinate; Homo sapiens [Smallheer 2008]
- 0.00002 mM for 6-[2'-[(dimethylamino)methyl]biphenyl-4-yl]-1-(3-nitrophenyl)-3-(trifluoromethyl)-1,4,5,6-tetrahydro-7H-pyrazolo[3,4-c]pyridin-7-one; Homo sapiens [Pinto 2006]
- 0.000022 mM for 3-(aminomethyl)-6-[2'-[(aminooxy)sulfinyl]biphenyl-4-yl]-1-(4-methoxyphenyl)-1,4,5,6-tetrahydro-7H-pyrazolo[4,3-d]pyrimidin-7-one; Homo sapiens [Fevig 2006]
- 0.000022 mM for 3-[[(3S)-3-[[(7-methoxynaphthalen-2-yl)sulfonyl](methyl)amino]-2-oxopyrrolidin-1-yl]methyl]benzenecarboximidamide (pH and temperature not specified in the publication); Homo sapiens [Pinto 2010]
- 0.000022 mM for N-[(3S)-1-[(1-aminoisoquinolin-7-yl)methyl]-2-oxopyrrolidin-3-yl]thieno[3,2-b]pyridine-2-sulfonamide (pH and temperature not specified in the publication); Homo sapiens [Pinto 2010]
- 0.000023 mM for 4-[(5'-chloro[2,2'-bithiophen]-5-yl)sulfonyl]-1-(1H-pyrrolo[3,2-c]pyridin-2-ylmethyl)-piperazine-2-one; Homo sapiens [Choi-Sledeski 2003]
- 0.000023 mM for methyl 4'-(3-[[(4-chlorophenyl)sulfonyl]methyl]-2-oxopiperidin-1-yl)-3'-fluorobiphenyl-2-sulfinate; Homo sapiens [Smallheer 2008]
- 0.0000235 mM for 3-(1-[5-((2S,6R)-2,6-dimethyl-piperidin-1-yl)-pentyl]-2-oxo-1,2-dihydroquinolin-3-yl)-4-hydroxybenzamidine; Homo sapiens [Willardsen 2004]
- 0.000025 mM for (R)-2-(3-adamant-1-yl-ureido)-3-(3-carbimidoylphenyl)-N-phenethyl-propionamides (pH 8.0, 25°C); Bos taurus [Mueller 2002]
- 0.000026 mM for methyl 3'-fluoro-4'-(3-[[(5-isoxazol-3-ylthiophen-2-yl)sulfonyl]methyl]-2-oxopiperidin-1-yl)biphenyl-2-sulfinate; Homo sapiens [Smallheer 2008]
- 0.000026 mM for tanogitran (pH and temperature not specified in the publication); Homo sapiens [Pinto 2010]
- 0.000028 mM for 6-chloro-N-[1-(2-fluoro-4-pyridin-4-ylphenyl)-2-oxopiperidin-3-yl]naphthalene-2-sulfonamide; Homo sapiens [Smallheer 2008]
- 0.000028 mM for methyl 3'-fluoro-4'-[2-oxo-3-[(quinolin-3-ylsulfonyl)methyl]piperidin-1-yl]biphenyl-2-sulfinate; Homo sapiens [Smallheer 2008]
- 0.0000357 mM for DX-9065a (substrate: FS-2765, factor Xa); Homo sapiens [Gould 2005]
- 0.000038 mM for 4-[(6-chlorobenzo[b]thien-2-yl)sulfonyl]-1-[(5-oxido-1H-pyrrolo[3,2-c]pyridin-2-yl)methyl]-piperazin-2-one; Homo sapiens [Choi-Sledeski 2003]
- 0.000038 mM for 6-[2'-[(aminooxy)sulfinyl]biphenyl-4-yl]-1-(4-methoxyphenyl)-7-oxo-4,5,6,7-tetrahydro-1H-pyrazolo[4,3-d]pyrimidine-3-carboxylic acid; Homo sapiens [Fevig 2006]
- 0.00004 mM for BIBR1109 (pH 8.0, 37°C); Homo sapiens [Nar 2001]
- 0.000041 mM for DX-9065a (pH and temperature not specified in the publication); Homo sapiens [Pinto 2010]
- 0.000041 mM for N-[(1S,2R)-2-[[(5-chloro-1H-indol-2-yl)carbonyl]amino]cyclohexyl]-5-methyl-4,5,6,7-tetrahydro[1,3]thiazolo[5,4-c]pyridine-2-carboxamide; Homo sapiens [Nagata 2007]
- 0.000043 mM for 2-(3-bromo-2-hydroxyphenyl)-1H-indole-5-carboxamidine (pH 7.4, 22°C); Homo sapiens [Verner 2001]
- 0.000043 mM for 6-chloro-benzo[b]thiophene-2-sulfonic acid [2-oxo-1-(1H-pyrrolo[2,3-c]pyridin-2-ylmethyl)-pyrrolidin-3-yl]-amide; Homo sapiens [Choi-Sledeski 2003]
- 0.000043 mM for 6-chloro-N-methyl-N-[(3S)-2-oxo-1-(1H-pyrrolo[2,3-c]pyridin-2-ylmethyl)pyrrolidin-3-yl]-1-benzothiophene-2-sulfonamide (pH and temperature not specified in the publication); Homo sapiens [Pinto 2010]
- 0.0000445 mM for methyl 3'-fluoro-4'-(3-[[(4-fluorophenyl)sulfonyl]methyl]-2-oxopiperidin-1-yl)biphenyl-2-sulfinate; Homo sapiens [Smallheer 2008]
- 0.000045 mM for 4-[(6-chlorobenzo[b]thien-2-yl)sulfonyl]-1-(1H-pyrrolo[2,3-c]pyridin-2-ylmethyl)-piperazin-2-one; Homo sapiens [Choi-Sledeski 2003]
- 0.000045 mM for ethyl 6-(2'-hydroxybiphenyl-4-yl)-1-(4-methoxyphenyl)-7-oxo-6,7-dihydro-1H-pyrazolo[4,3-d]pyrimidine-3-carboxylate; Homo sapiens [Fevig 2006]
- 0.000047 mM for 3-[[(3S)-3-[[(7-methoxynaphthalen-2-yl)sulfonyl]amino]-2-oxopyrrolidin-1-yl]methyl]benzenecarboximidamide (pH and temperature not specified in the publication); Homo sapiens [Pinto 2010]
- 0.000047 mM for methyl [3-[6-[2'-[(dimethylamino)methyl]biphenyl-4-yl]-7-oxo-3-(trifluoromethyl)-4,5,6,7-tetrahydro-1H-pyrazolo[3,4-c]pyridin-1-yl]phenyl]amidosulfite; Homo sapiens [Pinto 2006]
- 0.000048 mM for 4-[[(1E)-2-(4-chlorophenyl)ethenyl]sulfonyl]-1-(1H-pyrrolo[3,2-c]pyridin-2-ylmethyl)-piperazin-2-one; Homo sapiens [Choi-Sledeski 2003]
- 0.00005 mM for pefabloc (prothrombinase assembled with recombinant factor Xa, pH 7.5); Homo sapiens [Toso 2008]
- 0.000052 mM for 2-(3-bromo-2-hydroxy-5-methylphenyl)-1H-indole-5-carboxamidine (pH 7.4, 22°C); Homo sapiens [Verner 2001]
- 0.000053 mM for methyl 3'-fluoro-4'-(3-[[(4-methoxyphenyl)sulfonyl]amino]-2-oxopiperidin-1-yl)biphenyl-2-sulfinate; Homo sapiens [Smallheer 2008]
- 0.000053 mM for pefabloc (prothrombinase assembled with native factor Xa, pH 7.5); Homo sapiens [Toso 2008]
- 0.000054 mM for 1-[3-[6-[2'-[(dimethylamino)methyl]biphenyl-4-yl]-7-oxo-3-(trifluoromethyl)-4,5,6,7-tetrahydro-1H-pyrazolo[3,4-c]pyridin-1-yl]phenyl]urea; Homo sapiens [Pinto 2006]
- 0.000057 mM for BIBT0871 (pH 8.0, 37°C); Homo sapiens [Nar 2001]
- 0.000057 mM for FPR-prothrombin (pH 7.7, 37°C, versus prothrombin, in absence of phospholipid); Homo sapiens [Kroh 2011]
- 0.000057 mM for N-(3-[[4'-(trifluoromethyl)biphenyl-4-yl]methoxy]phenyl)piperidine-4-carboxamide (pH 8.0, 25°C); Homo sapiens [de Candia 2009b]
- 0.0000605 mM for 3-(4-[5-((2S,6R)-2,6-dimethylpiperidin-1-yl)-pentyl]-3-oxo-3,4-dihydro-2H-benzo[1,4]thiazin-2-yl)-4-hydroxybenzamidine; Homo sapiens [Willardsen 2004]
- 0.000061 mM for methyl 4'-(3-[[(3,4-dichlorophenyl)sulfonyl]methyl]-2-oxopiperidin-1-yl)-3'-fluorobiphenyl-2-sulfinate; Homo sapiens [Smallheer 2008]
- 0.000064 mM for pefabloc (native factor Xa, pH 7.5); Homo sapiens [Toso 2008]
- 0.000067 mM for 3-(4-[5-((2S,6R)-2,6-dimethylpiperidin-1-yl)pentyl]-3-oxo-3,4-dihydroquinoxolin-2-yl)benzamidine; Homo sapiens [Willardsen 2004]
- 0.00007 mM for pefabloc (recombinant factor Xa, pH 7.5); Homo sapiens [Toso 2008]
- 0.000073 mM for methyl 3'-fluoro-4'-[2-oxo-3-[(quinolin-6-ylsulfonyl)methyl]piperidin-1-yl]biphenyl-2-sulfinate; Homo sapiens [Smallheer 2008]
- 0.000074 mM for (R)-2-(3-adamant-1-yl-oxycarbonylamino)-3-(3-carbimidoylphenyl)-N-phenethyl-propionamide (pH 8.0, 25°C); Bos taurus [Mueller 2002]
- 0.000074 mM for (R)-2-(3-adamant-1-yl-ureido)-3-(3-carbimidoylphenyl)-N-(2-chloro)-phenethyl-propionamide (pH 8.0, 25°C); Bos taurus [Mueller 2002]
- 0.000074 mM for (R)-2-(3-adamant-1-yl-ureido)-3-(3-carbimidoylphenyl)-N-(3-chloro)-phenethyl-propionamide (pH 8.0, 25°C); Bos taurus [Mueller 2002]
- 0.000074 mM for N-1-adamantyloxycarbonyl-(R)-3-amidinophenylalanine-(2-phenyl)-1-ethylamide (pH 8.0, 25°C); Bos taurus [Sperl 2000]
- 0.000078 mM for 2-(2-hydroxybiphenyl-3-yl)-1H-indole-5-carboxamidine (pH 7.4, 22°C); Homo sapiens [Verner 2001]
- 0.000078 mM for 2-(3-bromo-2-hydroxy-5-nitrophenyl)-1H-indole-5-carboxamidine (pH 7.4, 22°C); Homo sapiens [Verner 2001]
- 0.000078 mM for methyl 4'-(3-[[(4-ethylphenyl)sulfonyl]methyl]-2-oxopiperidin-1-yl)-3'-fluorobiphenyl-2-sulfinate; Homo sapiens [Smallheer 2008]
- 0.000086 mM for N-[(1R,2R)-2-[[(5-chloro-1H-indol-2-yl)carbonyl]amino]cyclopentyl]-5-methyl-4,5,6,7-tetrahydro[1,3]thiazolo[5,4-c]pyridine-2-carboxamide; Homo sapiens [Nagata 2007]
- 0.000088 mM for N-[3-[6-[2'-[(dimethylamino)methyl]biphenyl-4-yl]-7-oxo-3-(trifluoromethyl)-4,5,6,7-tetrahydro-1H-pyrazolo[3,4-c]pyridin-1-yl]phenyl]acetamide; Homo sapiens [Pinto 2006]
- 0.000089 mM for 2-(3,5-dibromo-2-hydroxyphenyl)-1H-indole-5-carboxamidine (pH 7.4, 22°C); Homo sapiens [Verner 2001]
- 0.000094 mM for methyl 3-(3-carbamimidoylphenyl)-5-[(4-carbamimidoylphenyl)carbamoyl]-4,5-dihydro-1,2-oxazole-5-carboxylate (pH and temperature not specified in the publication); Homo sapiens [Pinto 2010]
- 0.000096 mM for 6-chloro-benzo[b]thiophene-2-sulfonic acid [2-oxo-1-(1H-pyrrolo[3,2-c]pyridin-2-ylmethyl)-pyrrolidin-3-yl]-amide; Homo sapiens [Choi-Sledeski 2003]
- 0.000098 mM for ProTS195A (pH 7.7, 37°C, versus prothrombin, in absence of phospholipid); Homo sapiens [Kroh 2011]
- 0.0001 mM for 8-amino-N-[(1R)-2-oxo-1-phenyl-2-[4-(pyridin-4-yl)piperazin-1-yl]ethyl]naphthalene-2-carboxamide (pH and temperature not specified in the publication); Homo sapiens [Pinto 2010]
- 0.0001 mM for methyl 3'-fluoro-4'-(3-[[(3-methoxyphenyl)sulfonyl]methyl]-2-oxopiperidin-1-yl)biphenyl-2-sulfinate; Homo sapiens [Smallheer 2008]
- 0.0001 mM for N-[(3S)-2-oxo-1-[4-(pyrrolidin-2-yl)phenyl]pyrrolidin-3-yl]-1H-indole-6-sulfonamide (pH and temperature not specified in the publication); Homo sapiens [Young 2011]
- 0.000118 mM for N-[(1S,2R)-2-[[(5-chloro-1H-indol-2-yl)carbonyl]amino]cyclopentyl]-5-methyl-4,5,6,7-tetrahydro[1,3]thiazolo[5,4-c]pyridine-2-carboxamide; Homo sapiens [Nagata 2007]
- 0.000128 mM for 4-[[2-(5-chloro-2-thienyl)ethyl]sulfonyl]-1-(1H-pyrrolo[3,2-c]pyridin-2-ylmethyl)-piperazin-2-one; Homo sapiens [Choi-Sledeski 2003]
- 0.00013 mM for N-[3-[(3',5'-difluorobiphenyl-4-yl)methoxy]phenyl]piperidine-4-carboxamide (pH 8.0, 25°C); Homo sapiens [de Candia 2009b]
- 0.000134 mM for endogeneous polypeptide inhibitor (pH 7.4, 25°C, kinetics); Camelus bactrianus [Ibrahim 2001]
- 0.000154 mM for 1H-pyrrolo[3,2-c]pyridine-1-acetic acid, 2-[[4-[(6-chlorobenzo[b]thien-2-yl)sulfonyl]-2-oxo-1-piperazinyl]methyl]-; Rattus norvegicus [Choi-Sledeski 2003]
- 0.00016 mM for methyl 4'-(3-[[(4-chloro-6-methyl-1-benzothiophen-2-yl)sulfonyl]methyl]-2-oxopiperidin-1-yl)-3'-fluorobiphenyl-2-sulfinate; Homo sapiens [Smallheer 2008]
- 0.00017 mM for (R)-2-(3-adamant-1-yl-oxycarbonylamino)-3-(3-carbimidoylphenyl)-N-4-hydroxyphenethylpropionamide (pH 8.0, 25°C); Bos taurus [Mueller 2002]
- 0.000175 mM for N-[(1S,2R)-2-[[(5-chloro-1H-indol-2-yl)carbonyl]amino]cycloheptyl]-5-methyl-4,5,6,7-tetrahydro[1,3]thiazolo[5,4-c]pyridine-2-carboxamide; Homo sapiens [Nagata 2007]
- 0.000177 mM for N-[3-[(3'-fluorobiphenyl-4-yl)methoxy]phenyl]piperidine-4-carboxamide (pH 8.0, 25°C); Homo sapiens [de Candia 2009b]
- 0.00018 mM for N-[(3S)-1-[(1-aminoisoquinolin-7-yl)methyl]-2-oxopyrrolidin-3-yl]-7-methoxynaphthalene-2-sulfonamide (pH and temperature not specified in the publication); Homo sapiens [Pinto 2010]
- 0.000187 mM for N-[(1S,2R)-2-[[(5-chloro-1H-indol-2-yl)carbonyl]amino]cyclopropyl]-5-methyl-4,5,6,7-tetrahydro[1,3]thiazolo[5,4-c]pyridine-2-carboxamide; Homo sapiens [Nagata 2007]
- 0.0002 mM for 5-chloro-N-(5-chloropyridin-2-yl)-2-[[4-(piperidin-1-ylcarbonoimidoyl)benzoyl]amino]benzamide (pH and temperature not specified in the publication); Homo sapiens [Pinto 2010]
- 0.0002 mM for methyl 3'-fluoro-4'-[3-(4-methoxyphenoxy)-2-oxopiperidin-1-yl]biphenyl-2-sulfinate; Homo sapiens [Smallheer 2008]
- 0.00021 mM for 2-(2-hydroxy-5-methylbiphenyl-3-yl)-1H-indole-5-carboxamidine (pH 7.4, 22°C); Homo sapiens [Verner 2001]
- 0.00021 mM for 2-(5-bromo-2-hydroxybiphenyl-3-yl)-1H-indole-5-carboxamidine (pH 7.4, 22°C); Homo sapiens [Verner 2001]
- 0.00021 mM for N-[2-([[4-(aminomethyl)cyclohexyl]methyl]amino)-2-oxo-1-phenylethyl]-3-carbamimidoylbenzamide (pH and temperature not specified in the publication); Homo sapiens [Pinto 2010]
- 0.00021 mM for pefabloc (prothrombinase assembled with mutant I16L, pH 7.5); Homo sapiens [Toso 2008]
- 0.00022 mM for (R)-2-(3-adamant-1-yl-oxycarbonylamino)-3-(3-carbimidoylphenyl)-N-benzylpropionamide (pH 8.0, 25°C); Bos taurus [Mueller 2002]
- 0.00022 mM for N-1-adamantyloxycarbonyl-(R)-D-3-amidinophenylalanine benzylamide (pH 8.0, 25°C); Bos taurus [Sperl 2000]
- 0.00023 mM for (R)-2-(3-adamant-1-yl-oxycarbonylamino)-3-(3-carbimidoylphenyl)-N-propionic acid phenethyl ester (pH 8.0, 25°C); Bos taurus [Mueller 2002]
- 0.00023 mM for 3-([(3S)-3-[(naphthalen-2-ylsulfonyl)amino]-2-oxopyrrolidin-1-yl]methyl)benzenecarboximidamide (pH and temperature not specified in the publication); Homo sapiens [Pinto 2010]
- 0.00026 mM for 1-[4-amino-3-[([1-[3-fluoro-2'-(methoxysulfinyl)biphenyl-4-yl]-2-oxopiperidin-3-yl]methyl)sulfonyl]phenyl]pyridinium; Homo sapiens [Smallheer 2008]
- 0.000265 mM for N-[(1S,2R)-2-[[(5-chloro-1H-indol-2-yl)carbonyl]amino]cyclobutyl]-5-methyl-4,5,6,7-tetrahydro[1,3]thiazolo[5,4-c]pyridine-2-carboxamide; Homo sapiens [Nagata 2007]
- 0.00027 mM for methyl 4'-(3-[[(3,4-difluorophenyl)sulfonyl]methyl]-2-oxopiperidin-1-yl)-3'-fluorobiphenyl-2-sulfinate; Homo sapiens [Smallheer 2008]
- 0.00027 mM for N-[(1S,2R)-2-[[(5-chloro-1H-indol-2-yl)sulfonyl]amino]cyclopropyl]-5-methyl-4,5,6,7-tetrahydro[1,3]thiazolo[5,4-c]pyridine-2-carboxamide; Homo sapiens [Nagata 2007]
- 0.000272 mM for (2RS)-(3'-amidino-3-biphenyl)-5-(4-pyridylamino)pentanoic acid (i.e. FX-2212); Homo sapiens [Kamata 1998]
- 0.00028 mM for FPR-prothrombin (pH 7.7, 37°C, versus prothrombin, in presence of phospholipid at 0.025 mM); Homo sapiens [Kroh 2011]
- 0.00029 mM for pefabloc (prothrombinase assembled with mutant V17A, pH 7.5); Homo sapiens [Toso 2008]
- 0.000318 mM for 3-chloro-N-[2-[[(4-fluorophenyl)amino]carbonyl]-4-methylphenyl]benzo[b]thiophene-2-carboxamide (pH 7.5, 22°C, factor Xa in presence of 0.02 mM phospholipid vesicles containing 80% phosphocholine and 20% phosphatidylserine); Homo sapiens [Liang 2003]
- 0.00034 mM for (R)-2-(3-adamant-1-yl-oxycarbonylamino)-3-(3-carbimidoylphenyl)-N-ethyl-propionamide (pH 8.0, 25°C); Bos taurus [Mueller 2002]
- 0.00034 mM for 2-(5-chloro-2-hydroxybiphenyl-3-yl)-1H-indole-5-carboxamidine (pH 7.4, 22°C); Homo sapiens [Verner 2001]
- 0.00037 mM for methyl 3'-fluoro-4'-[2-oxo-3-[(phenylsulfonyl)methyl]piperidin-1-yl]biphenyl-2-sulfinate; Homo sapiens [Smallheer 2008]
- 0.00038 mM for methyl 4'-(3-[[(3-chlorophenyl)sulfonyl]methyl]-2-oxopiperidin-1-yl)-3'-fluorobiphenyl-2-sulfinate; Homo sapiens [Smallheer 2008]
- 0.00039 mM for N-1-adamantyloxycarbonyl-(R)-D-3-amidinophenylalanine methyl ester (pH 8.0, 25°C); Bos taurus [Sperl 2000]
- 0.00042 mM for methyl 3'-fluoro-4'-[3-([[4-(iminomethyl)phenyl]sulfonyl]methyl)-2-oxopiperidin-1-yl]biphenyl-2-sulfinate; Homo sapiens [Smallheer 2008]
- 0.000454 mM for 3-chloro-N-[2-[[(4-fluorophenyl)amino]carbonyl]-4-methylphenyl]benzo[b]thiophene-2-carboxamide (pH 7.5, 22°C, prothrombinase complex); Homo sapiens [Liang 2003]

Enzyme: EC 3.4.21.6: coagulation factor Xa.

References:
[Kamata 1998] Kamata, K.; Kawamoto, H.; Honma, T.; Iwama, T.; Kim, S.H. Structural basis for chemical inhibition of human blood coagulation factor Xa (1998), Proc. Natl. Acad. Sci. USA, 95, 6630-6635.
[Liang 2003] Liang, A.M.; Light, D.R.; Kochanny, M.; Rumennik, G.; Trinh, L.; Lentz, D.; Post, J.; Morser, J.; Snider, M. Discovery and characterization of a potent and selective non-amidine inhibitor of human factor Xa (2003), Biochem. Pharmacol., 65, 1407-1418.
[Sperl 2000] Sperl, S.; Bergner, A.; Sturzebecher, J.; Magdolen, V.; Bode, W.; Moroder, L. Urethanyl-3-amidinophenylalanine derivatives as inhibitors of factor Xa. X-ray crystal structure of a trypsin/inhibitor complex and modeling studies (2000), Biol. Chem., 381, 321-329.
[Mueller 2002] Mueller, M.M.; Sperl, S.; Sturzebecher, J.; Bode, W.; Moroder, L. (R)-3-amidinophenylalanine-derived inhibitors of factor Xa with a novel active-site binding mode (2002), Biol. Chem., 383, 1185-1191.
[Ibrahim 2001] Ibrahim, M.A.; Ghazy, A.H.M.; Maharem, T.M.; Khalil, M.I. Factor Xa (FXa) inhibitor from the nymphs of the camel tick Hyalomma dromedarii (2001), Comp. Biochem. Physiol. B, 130B, 501-512.
[Oliva 2003] Oliva, M.L.V.; Andrade, S.A.; Juliano, M.A.; Sallai, R.C.; Torquato, R.J.; Sampaio, M.U.; Pott, V.J.; Sampaio, C.A.M. Kinetic characterization of factor Xa binding using a quenched fluorescent substrate based on the reactive site of factor Xa inhibitor from Bauhinia ungulata seeds (2003), Curr. Med. Chem., 10, 1085-1093.
[Hayashi 2001] Hayashi, M.; Matsuo, A.; Nakamoto, H.; Aisaka, K. Antithrombotic effects of a synthetic inhibitor of activated factor X, JTV-803, in animals (2001), Eur. J. Pharmacol., 412, 61-66.
[Maignan 2000] Maignan, S.; Guilloteau, J.P.; Pouzieux, S.; Choi-Sledeski, Y.M.; Becker, M.R.; Klein, S.I.; Ewing, W.R.; Pauls, H.W.; Spada, A.P.; Mikol, V. Crystal structures of human factor Xa complexed with potent inhibitors (2000), J. Med. Chem., 43, 3226-3232.
[Verner 2001] Verner, E.; Katz, B.A.; Spencer, J.R.; Allen, D.; Hataye, J.; Hruzewicz, W.; Hui, H.C.; Kolesnikov, A.; Li, Y.; Luong, C.; Martelli, A.; Radika, K.; Rai, R.; She, M.; Shrader, W.; Sprengeler, P.A.; Trapp, S.; Wang, J.; Young, W.B.; Mackman, R.L. Development of serine protease inhibitors displaying a multicentered short 2.3 ANG hydrogen bond binding mode: inhibitors of urokinase-type plasminogen activator and factor Xa (2001), J. Med. Chem., 44, 2753-2771.
[Pinto 2001] Pinto, D.J.; Orwat, M.J.; Wang, S.; Fevig, J.M.; Quan, M.L.; Amparo, E.; Cacciola, J.; Rossi, K.A.; Alexander, R.S.; Smallwood, A.M.; Luettgen, J.M.; Liang, L.; Aungst, B.J.; Wright, M.R.; Knabb, R.M.; Wong, P.C.; Wexler, R.R.; Lam, P.Y. Discovery of 1-[3-(aminomethyl)phenyl]-N-3-fluoro-[2'-(methylsulfonyl)-[1,1'-biphenyl]-4 -yl]-3-(trifluoromethyl)-1H-pyrazole-5-carboxamide (DPC423), a highly potent, selective, and orally bioavailable inhibitor of blood coagulation factor Xa (2001), J. Med. Chem., 44, 566-578.
[Choi-Sledeski 2003] Choi-Sledeski, Y.M.; Kearney, R.; Poli, G.; Pauls, H.; Gardner, C.; Gong, Y.; Becker, M.; Davis, R.; Spada, A.; Liang, G.; Chu, V.; Brown, K.; Collussi, D.; Leadley, R.Jr.; Rebello, S.; Moxey, P.; Morgan, S.; Bentley, R.; Kasiewski, C.; Maignan, S.; Guilloteau, J.P.; Mikol, V. Discovery of an orally efficacious inhibitor of coagulation factor Xa which incorporates a neutral P1 ligand (2003), J. Med. Chem., 46, 681-684.
[Nar 2001] Nar, H.; Bauer, M.; Schmid, A.; Stassen, J.M.; Wienen, W.; Priepke, H.W.M.; Kauffmann, I.K.; Ries, U.J.; Hauel, N.H. Structural basis for inhibition promiscuity of dual specific thrombin and factor Xa blood coagulation inhibitors (2001), Structure, 9, 29-37.
[Gould 2005] Gould, W.R.; Cladera, E.; Harris, M.S.; Zhang, E.; Narasimhan, L.; Thorn, J.M.; Leadley, R.J. Co-crystal structure and inhibition of factor Xa by PD0313052 identifies structurally stabilized active site residues of factor Xa and prothrombinase (2005), Biochemistry, 44, 9280-9289.
[Willardsen 2004] Willardsen, J.A.; Dudley, D.A.; Cody, W.L.; Chi, L.; McClanahan, T.B.; Mertz, T.E.; Potoczak, R.E.; Narasimhan, L.S.; Holland, D.R.; Rapundalo, S.T.; Edmunds, J.J. Design, synthesis, and biological activity of potent and selective inhibitors of blood coagulation factor Xa (2004), J. Med. Chem., 47, 4089-4099.
[Fevig 2006] Fevig, J.M.; Cacciola, J.; Buriak, J.; Rossi, K.A.; Knabb, R.M.; Luettgen, J.M.; Wong, P.C.; Bai, S.A.; Wexler, R.R.; Lam, P.Y. Preparation of 1-(4-methoxyphenyl)-1H-pyrazolo[4,3-d]pyrimidin-7(6H)-ones as potent, selective and bioavailable inhibitors of coagulation factor Xa (2006), Bioorg. Med. Chem. Lett., 16, 3755-3760.
[Pinto 2006] Pinto, D.J.; Galemmo, R.A.; Quan, M.L.; Orwat, M.J.; Clark, C.; Li, R.; Wells, B.; Woerner, F.; Alexander, R.S.; Rossi, K.A.; Smallwood, A.; Wong, P.C.; Luettgen, J.M.; Rendina, A.R.; Knabb, R.M.; He, K.; Wexler, R.R.; Lam, P.Y. Discovery of potent, efficacious, and orally bioavailable inhibitors of blood coagulation factor Xa with neutral P1 moieties (2006), Bioorg. Med. Chem. Lett., 16, 5584-5589.
[Nagata 2007] Nagata, T.; Yoshino, T.; Haginoya, N.; Yoshikawa, K.; Isobe, Y.; Furugohri, T.; Kanno, H. Cycloalkanediamine derivatives as novel blood coagulation factor Xa inhibitors (2007), Bioorg. Med. Chem. Lett., 17, 4683-4688.
[Smallheer 2008] Smallheer, J.M.; Wang, S.; Laws, M.L.; Nakajima, S.; Hu, Z.; Han, W.; Jacobson, I.; Luettgen, J.M.; Rossi, K.A.; Rendina, A.R.; Knabb, R.M.; Wexler, R.R.; Lam, P.Y.; Quan, M.L. Sulfonamidolactam inhibitors of coagulation factor Xa (2008), Bioorg. Med. Chem. Lett., 18, 2428-2433.
[Nagata 2009] Nagata, T.; Yoshino, T.; Haginoya, N.; Yoshikawa, K.; Nagamochi, M.; Kobayashi, S.; Komoriya, S.; Yokomizo, A.; Muto, R.; Yamaguchi, M.; Osanai, K.; Suzuki, M.; Kanno, H. Discovery of N-[(1R,2S,5S)-2-{[(5-chloroindol-2-yl)carbonyl]amino}-5-(dimethylcarbamoyl)cyclohexyl]-5-methyl-4,5,6,7-tetrahydrothiazolo[5,4-c]pyridine-2-carboxamide hydrochloride: a novel, potent and orally active direct inhibitor of factor Xa (2009), Bioorg. Med. Chem., 17, 1193-1206.
[Toso 2008] Toso, R.; Zhu, H.; Camire, R.M. The conformational switch from the factor X zymogen to protease state mediates exosite expression and prothrombinase assembly (2008), J. Biol. Chem., 283, 18627-18635.
[Abboud 2008] Abboud, M.A.; Needle, S.J.; Burns-Kurtis, C.L.; Valocik, R.E.; Koster, P.F.; Amour, A.J.; Chan, C.; Brown, D.; Chaudry, L.; Zhou, P.; Patikis, A.; Patel, C.; Pateman, A.J.; Young, R.J.; Watson, N.S.; Toomey, J.R. Antithrombotic potential of GW813893: a novel, orally active, active-site directed factor Xa inhibitor (2008), J. Cardiovasc. Pharmacol., 52, 66-71.
[Furugohri 2008] Furugohri, T.; Isobe, K.; Honda, Y.; Kamisato-Matsumoto, C.; Sugiyama, N.; Nagahara, T.; Morishima, Y.; Shibano, T. DU-176b, a potent and orally active factor Xa inhibitor: in vitro and in vivo pharmacological profiles (2008), J. Thromb. Haemost., 6, 1542-1549.
[Quan 2010] Quan, M.L.; Pinto, D.J.; Rossi, K.A.; Sheriff, S.; Alexander, R.S.; Amparo, E.; Kish, K.; Knabb, R.M.; Luettgen, J.M.; Morin, P.; Smallwood, A.; Woerner, F.J.; Wexler, R.R. Phenyltriazolinones as potent factor Xa inhibitors (2010), Bioorg. Med. Chem. Lett., 20, 1373-1377.
[Gan 2009] Gan, W.; Deng, L.; Yang, C.; He, Q.; Hu, J.; Yin, H.; Jin, X.; Lu, C.; Wu, Y.; Peng, L. An anticoagulant peptide from the human hookworm, Ancylostoma duodenale that inhibits coagulation factors Xa and XIa (2009), FEBS Lett., 583, 1976-1980.
[de Candia 2009b] de Candia, M.; Liantonio, F.; Carotti, A.; De Cristofaro, R.; Altomare, C. Fluorinated benzyloxyphenyl piperidine-4-carboxamides with dual function against thrombosis: inhibitors of factor Xa and platelet aggregation (2009), J. Med. Chem., 52, 1018-1028.
[Young 2011] Young, R.J.; Adams, C.; Blows, M.; Brown, D.; Burns-Kurtis, C.L.; Chan, C.; Chaudry, L.; Convery, M.A.; Davies, D.E.; Exall, A.M.; Foster, G.; Harling, J.D.; Hortense, E.; Irvine, S.; Irving, W.R.; Jackson, S.; Kleanthous, S.; Pateman, A.J.; Patikis, A.N.; Roethka, T.J.; Senger, S.; Stelman, G.J.; Toomey, J.R. Structure and property based design of factor Xa inhibitors: pyrrolidin-2-ones with aminoindane and phenylpyrrolidine P4 motifs (2011), Bioorg. Med. Chem. Lett., 21, 1582-1587.
[Watson 2011] Watson, N.S.; Adams, C.; Belton, D.; Brown, D.; Burns-Kurtis, C.L.; Chaudry, L.; Chan, C.; Convery, M.A.; Davies, D.E.; Exall, A.M.; Harling, J.D.; Irvine, S.; Irving, W.R.; Kleanthous, S.; McLay, I.M.; Pateman, A.J.; Patikis, A.N.; Roethke, T.J.; Senger, S.; Stelman, G.J.; Toomey, J.R.; West, R.I.; Whittaker, C. The discovery of potent and long-acting oral factor Xa inhibitors with tetrahydroisoquinoline and benzazepine P4 motifs (2011), Bioorg. Med. Chem. Lett., 21, 1588-1592.
[Kroh 2011] Kroh, H.K.; Panizzi, P.; Tchaikovski, S.; Baird, T.R.; Wei, N.; Krishnaswamy, S.; Tans, G.; Rosing, J.; Furie, B.; Furie, B.C.; Bock, P.E. Active site-labeled prothrombin inhibits prothrombinase in vitro and thrombosis in vivo (2011), J. Biol. Chem., 286, 23345-23356.
[Pinto 2010] Pinto, D.; Smallheer, J.; Cheney, D.; Knabb, R.; Wexler, R. Factor Xa inhibitors: Next-generation antithrombotic agents (2010), J. Med. Chem., 53, 6243-6274.